Gene expression profiling of spontaneously occurring canine mammary tumours: Insight into gene networks and pathways linked to cancer pathogenesis
Gene expression profiling of spontaneously occurring canine mammary tumours: Insight into gene networks and pathways linked to cancer pathogenesis. Shahid Hussain, et al. PLoS One. 2018;13(12):e0208656. PMC6281268, F8

. The top-ranked enriched canonical pathway identified in benign CMTs using IPA: The TREM1 signalling pathway.

Candidate Homo sapiens genes, from OCR of the figure and alias matching: IH, LTA, UST, ST2, TNF
Candidate Mus musculus genes, from OCR of the figure and alias matching: Ie, nr, Lta, Ust, Mp, st, tm, Tnf
